A KEGG ortholog group

Reactions catalysed:
  2-Amino-2-deoxy-D-gluconate + Protein N(pi)-phospho-L-histidine <=> D-Glucosaminate-6-phosphate + Protein histidine (R10407)

Pathways:
  Pentose phosphate pathway (map00030)
  Microbial metabolism in diverse environments (map01120)
  Phosphotransferase system (PTS) (map02060)

Functional classification:
  KEGG Orthology (KO) > Brite Hierarchies > Protein families: signaling and cellular processes > Transporters
  Transporters > Phosphotransferase system (PTS) > Enzyme II > D-Glucosaminate-specific II component

Name of this ortholog: D-glucosaminate PTS system EIIC component
KEGG ortholog K17466
Symbol: dgaC

Cross-references:
  COG: COG3715
  GO: 0008982
  TC: 4.A.6.1.17

References:
  Miller KA et al. Salmonella utilizes D-glucosaminate via a mannose family phosphotransferase system permease and associated enzymes. J Bacteriol 195:4057-66 (2013) doi:10.1128/JB.00290-13
